protein localization to synapse enabled by tjp1b Drer
GO-CAM causal activity model. Organism: Danio rerio.
Gene products: tjp1b

Steps, upstream to downstream:
1. activity of tjp1b [mutant phenotype: PMID 33908867]
   is causally upstream of or within step 2 (protein localization to synapse) [mutant phenotype: PMID 33908867]

2. protein localization to synapse
   occurs in: Mauthner neuron

3. activity of tjp1b [mutant phenotype: PMID 33908867]
   is causally upstream of cell communication by electrical coupling [mutant phenotype: PMID 33908867]